Modulating autophagic flux via ROS-responsive targeted micelles to restore neuronal proteostasis in Alzheimer's disease
PMC8668445
